N-acetyl-1-seleno-beta-D-glucosamine + hercynine + O2 + H(+) = hercynyl-SeGlcNAc selenoxide + H2O
Rhea reaction RHEA:77163

Left side:
- N-acetyl-1-seleno-beta-D-glucosamine [N-acetyl-1-seleno-β-D-glucosamine(1−)]: CHEBI:195547; formula C8H14NO5Se, charge -1; SMILES CC(=O)N[C@@H]1[C@@H](O)[C@H](O)[C@@H](CO)O[C@H]1[Se-]
- hercynine [Nα,Nα,Nα-trimethyl-L-histidine]: CHEBI:15781; formula C9H15N3O2, charge 0; SMILES C[N+](C)(C)[C@@H](Cc1c[nH]cn1)C(=O)[O-]
- O2 [dioxygen]: CHEBI:15379; formula O2, charge 0; SMILES O=O
- H(+) [hydron]: CHEBI:15378; formula H, charge 1; SMILES [H+]
Right side:
- hercynyl-SeGlcNAc selenoxide: CHEBI:195548; formula C17H28N4O8Se, charge 0; SMILES CC(=O)N[C@@H]1[C@@H](O)[C@H](O)[C@@H](CO)O[C@H]1[Se](=O)c1nc(C[C@@H](C(=O)[O-])[N+](C)(C)C)c[nH]1
- H2O [water]: CHEBI:15377; formula H2O, charge 0; SMILES O
Reaction SMILES (left to right): CC(=O)N[C@@H]1[C@@H](O)[C@H](O)[C@@H](CO)O[C@H]1[Se-].C[N+](C)(C)[C@@H](CC1=CNC=N1)C(=O)[O-].O=O.[H+]>>CC(=O)N[C@@H]1[C@@H](O)[C@H](O)[C@@H](CO)O[C@H]1[Se](=O)C1=NC(C[C@@H](C(=O)[O-])[N+](C)(C)C)=CN1.[H]O[H]
Status: approved, chemically balanced.

Literature: PMID:36071162
